MNXR205809: reaction in the MetaNetX namespace

Reaction: N(2)-succinyl-L-ornithine (MNXM1152) + H2O (WATER) = succinate (MNXM25) + L-ornithine (MNXM741175)
Mass and charge balanced.
Compounds:
- N(2)-succinyl-L-ornithine (MNXM1152; chebi:58514), C9H15N2O5, charge -1, SMILES [NH3+]CCC[C@H](NC(=O)CCC(=O)[O-])C(=O)[O-]
- H2O (WATER; mnx:WATER), H2O, charge 0, SMILES [H]O[H]
- succinate (MNXM25; chebi:30031), C4H4O4, charge -2, SMILES O=C([O-])CCC(=O)[O-]
- L-ornithine (MNXM741175; chebi:46911), C5H13N2O2, charge 1, SMILES [NH3+]CCC[C@H]([NH3+])C(=O)[O-]

The same reaction in each source database:
- VMH HYPSUCORNS: Ornithine + Succinate => Water + N2-Succinyl-L-ornithine
